EC 1.14.11.78: (R)-3-[(carboxymethyl)amino]fatty acid dioxygenase/decarboxylase (BRENDA)
Reaction: a (3R)-3-([carboxy(hydroxy)methyl]amino)fatty acid + 2-oxoglutarate + O2 = a (3R)-3-isocyanyl-fatty acid + succinate + 2 CO2 + 2 H2O
Class: Oxidoreductases > Acting on paired donors, with incorporation or reduction of molecular oxygen > With 2-oxoglutarate as one donor, and incorporation of one atom of oxygen into each donor
Synonyms: mmaE, Rv0097, Sav607, scoE, SfaA

Protein:
- Streptomyces avermitilis, Streptomyces thioluteus, Mycobacterium marinum [Chen 2020, Harris 2017]
- ScoE (A0A3B6UEU3); Streptomyces coeruleorubidus [Li 2020, Chen 2020, Jonnalagadda 2021, Harris 2017, Ali 2022]

Natural substrates and products:
- an 1:1:1 correlation exists between 2-oxoglutarate consumption, oxygen consumption, and succinate formation. The reaction does not produce H2O2; Streptomyces coeruleorubidus [Jonnalagadda 2021]
- a (3R)-3-[(carboxylmethyl)amino]fatty acid + 2 2-oxoglutarate + 2 O2 -> a (3R)-3-isocyanyl-fatty acid + 2 succinate + 3 CO2 + 2 H2O; Streptomyces coeruleorubidus [Jonnalagadda 2021]
- a (3R)-3-[(carboxylmethyl)amino]fatty acid + 2-oxoglutarate + O2 -> a (3R)-3-[carboxy(hydroxy)methyl]amino fatty acid + succinate + CO2; Streptomyces coeruleorubidus [Jonnalagadda 2021]
- a (3R)-3-[carboxy(hydroxy)methyl]amino fatty acid + 2-oxoglutarate + O2 -> a (3R)-3-isocyanyl-fatty acid + succinate + 2 CO2 + 2 H2O; Streptomyces coeruleorubidus [Jonnalagadda 2021]

Metals and ions:
- Fe2+; Streptomyces coeruleorubidus [Jonnalagadda 2021]
- Iron (in the crystal structure, the octahedron geometry of iron is bound by a 2-His-1-Asp facial triad H132, D134, and H295); Streptomyces coeruleorubidus [Chen 2020]

Function:
- metabolism (-NC bond formation involves two cycles of Fe/2OG enzyme catalysis, each consuming an oxygen molecule and a 2-oxoglutarate molecule. The reaction starts with an Fe(IV)-oxo catalyzed hydroxylation); Streptomyces avermitilis, Streptomyces coeruleorubidus, Streptomyces thioluteus [Chen 2020]
- metabolism (the ScoE-catalyzed reaction contains two decoupled parts, desaturation and decarboxylation. The FeIV-oxo-triggered desaturation includes two consecutive H-abstractions. In the second stage reaction, the decarboxylation of the substrate radical generated by H-abstraction is calculated to be quite easy. The electron transfer from the substrate to the iron center is the key factor for lowering the barrier of decarboxylation. The central iron ion is responsible for H-abstraction and also acts as an electron relay station for decarboxylation. This electron transfer is coupled with a proton transfer, in which R310 and the associated H-bonding network play a critical role. The first C-N desaturation is the rate-limiting step of the whole catalysis with an overall energy barrier of 17.6 or 16.9 kcal/mol in two competitive pathways); Streptomyces coeruleorubidus [Li 2020]
- metabolism isonitrile can only be formed through two consecutive catalytic cycles that both use one molecule of dioxygen and 2-oxoglutarate. In both cycles the active species is an iron(IV)-oxo species that in the first reaction cycle reacts through two consecutive hydrogen atom abstraction steps, first from the N-H group and thereafter from the C-H group to desaturate the NH-CH2 bond. The electronic configurations along that pathway implicate an initial hydride transfer followed by proton transfer. A second catalytic cycle of the reaction of iron(IV)-oxo with desaturated substrate starts with hydrogen atom abstraction followed by decarboxylation to give isonitrile directly; Streptomyces coeruleorubidus [Ali 2022]
- physiological function (enzyme is involved in the biosynthesis of isonitrile lipopeptides (INLPs) through a thio-template mechanism. Deletion of INLP biosynthetic genes decreases the intracellular metal concentration); Mycobacterium marinum [Harris 2017]
- physiological function (enzyme is involved in the biosynthesis of isonitrile lipopeptides (INLPs) through a thio-template mechanism. Isonitrile is generated from a single precursor Gly by a thioesterase and nonheme iron(II)-dependent oxidase ScoE. ScoD catalyzes a Michael addition of Gly to the beta-position of an alpha,beta-unsaturated fatty acyl-ACP to yield an N-carboxymethyl-3-aminoacyl-ACP. ScoE catalyzes the subsequent oxidation and decarboxylation to yield a beta-isonitrile moiety); Streptomyces coeruleorubidus [Harris 2017]

Crystal structure:
- structures of Fe(II)-bound ScoE, to 1.45-1.96 A resolution. ScoE has an inducible 2-oxtoglutarate binding site, in which residues arginine-157 and histidine-299 move by approximately 10 A from the surface of the protein into the active site to create a transient 2-oxoglutarate binding pocket. Oxovanadium mimicks Fe(II); Streptomyces coeruleorubidus [Jonnalagadda 2021]
- structures of iron-loaded ScoE in complex with its substrate and the intermediate show that -NC bond formation involves two cycles of Fe/2OG enzyme catalysis; Streptomyces coeruleorubidus [Chen 2020]

Cloning:
- expression in Escherichia coli; Streptomyces coeruleorubidus [Jonnalagadda 2021]

Names used:
- mmaE; Mycobacterium marinum [Harris 2017]
- Sav607; Streptomyces avermitilis [Chen 2020]
- scoE; Streptomyces coeruleorubidus [Chen 2020, Harris 2017]
- SfaA; Streptomyces thioluteus [Chen 2020]

References:
[Li 2020] Li, H.; Liu, Y. Mechanistic investigation of isonitrile formation catalyzed by the nonheme iron/alpha-KG-dependent decarboxylase (ScoE) (2020), ACS Catal., 10, 2942-2957 .
[Chen 2020] Chen, T.; Chen, J.; Tang, Y.; Zhou, J.; Guo, Y.; Chang, W. Pathway from N-alkylglycine to alkylisonitrile catalyzed by iron(II) and 2-oxoglutarate-dependent oxygenases (2020), Angew. Chem. Int. Ed.Engl., 59, 7367-7371 .
[Jonnalagadda 2021] Jonnalagadda, R.; Del Rio Flores, A.; Cai, W.; Mehmood, R.; Narayanamoorthy, M.; Ren, C.; Zaragoza, J.; Kulik, H.; Zhang, W.; Drennan, C. Biochemical and crystallographic investigations into isonitrile formation by a nonheme iron-dependent oxidase/ decarboxylase (2021), J. Biol. Chem., 296, 100231 .
[Harris 2017] Harris, N.; Sato, M.; Herman, N.; Twigg, F.; Cai, W.; Liu, J.; Zhu, X.; Downey, J.; Khalaf, R.; Martin, J.; Koshino, H.; Zhang, W. Biosynthesis of isonitrile lipopeptides by conserved nonribosomal peptide synthetase gene clusters in Actinobacteria (2017), Proc. Natl. Acad. Sci. USA, 114, 7025-7030 .
[Ali 2022] Ali, H.; Ghafoor, S.; de Visser, S. Density functional theory study into the reaction mechanism of isonitrile biosynthesis by the nonheme iron enzyme ScoE (2022), Top. Catal., 65, 528-543 .